MetaCyc pathway class: Nicotinate Degradation

ModelSEED biochemistry holds 20 reactions in this class.

Broader classes: Aromatic Compound Degradation; Degradation/Utilization/Assimilation

Pathways whose reactions all fall in this class (3):
- nicotinate degradation I (7 reactions)
- nicotinate degradation II (5 reactions)
- nicotinate degradation III (10 reactions)